Reaction: (S)-ureidoglycolate:NADP+ oxidoreductase
KEGG reaction R02936

Equation:
(S)-Ureidoglycolate + NADP+ <=> Oxalureate + NADPH + H+

Compounds:
* NADPH (C00005, C21H30N7O17P3)
* NADP+ (C00006, C21H29N7O17P3)
* H+ (C00080, H)
* (S)-Ureidoglycolate (C00603, C3H6N2O4)
* Oxalureate (C00802, C3H4N2O4)

Substrate-product pairs:
* NADPH / NADP+ (RC00001)
* (S)-Ureidoglycolate / Oxalureate (RC00169)

Pathways:
* Purine metabolism (map00230)
* Metabolic pathways (map01100)
* Microbial metabolism in diverse environments (map01120)

Enzymes:
* ureidoglycolate dehydrogenase [NAD(P)+] (EC 1.1.1.154)

Orthologs:
* ureidoglycolate dehydrogenase (NAD+) (allD, K00073): E. coli allD

Comment:
* NAD+ (see R02935)

Cross-references:
* RHEA: 15336
